Transitional DC
Organism: Homo sapiens
Source: CellTypist, cell subtype

Members (7):
AXL, CLEC10A, CTAG2, FOXH1, KLF4, SCT, SYCP1